Pathway figure: Ameliorating role of microRNA-378 carried by umbilical cord mesenchymal stem cells-released extracellular vesicles in mesangial proliferative glomerulonephritis
Paper: Ameliorating role of microRNA-378 carried by umbilical cord mesenchymal stem cells-released extracellular vesicles in mesangial proliferative glomerulonephritis. Wenbiao Chen, et al. Cell Commun Signal. 2022;20:28. PMC8905735, F9
Candidate Homo sapiens genes, from OCR of the figure and alias matching: SMAD2, PSMD14, TGFBR1
Candidate Mus musculus genes, from OCR of the figure and alias matching: Smad2, Psmd14, Tgfbr1

Caption: A graphic abstract. Tail vein injection of ucMSC-Evs protect rats against anti-Thy-1.1-induced MsPGN through the release of miR-378. miR-378 suppresses the expression of PSMD14 to restore the ubiquitination and degradation of TGFBR1 and inactivate the TGF-β1/Smad2/3 signaling pathway
